trans,trans-Farnesyl phosphate (cpd21354) in ModelSEED biochemistry

formula C15H25O4P, charge -2, mass 302.0; SMILES CC(C)=CCC/C(C)=C/CC/C(C)=C/COP(=O)([O-])[O-]; InChIKey ALEWCKXBHSDCCT-YFVJMOTDSA-L

Synonyms: (2E,6E)-farnesyl phosphate; (2E,6E)-3,7,11-trimethyldodeca-2,6,10-trien-1-yl phosphate; (2E,6E)-Farnesyl phosphate; (2E,6E)-farnesol monophosphate(2-); (E,E)-farnesyl monophosphate; (E,E)-farnesyl phosphate; (trans, trans)-farnesyl monophosphate; 2,6,10-dodecatrien-1-ol, 3,7,11-trimethyl-, dihydrogen phosphate, (2E,6E)-

KEGG C20121; MetaCyc CPD-12587; ChEBI 88226

Formed in:
- CTP + 2-trans,6-trans-Farnesol <=> H+ + CDP + trans,trans-Farnesyl phosphate (rxn16690, EC 2.7.1.-)
- H2O + Farnesyldiphosphate => Phosphate + H+ + trans,trans-Farnesyl phosphate (rxn22130, EC 3.6.1.-, 3.6.1.68)
- ATP + 2-trans,6-trans-Farnesol <=> ADP + H+ + trans,trans-Farnesyl phosphate (rxn22765, EC 2.7.1.-, 2.7.1.216)
Consumed in:
- CTP + trans,trans-Farnesyl phosphate <=> CDP + Farnesyldiphosphate (rxn16691, EC 2.7.4.-, 2.7.4.32)
- H2O + trans,trans-Farnesyl phosphate => Phosphate + 2-trans,6-trans-Farnesol (rxn22131, EC 3.1.3.-)